Tetracenomycin D3 <=> Tetracenomycin B3
KEGG reaction R06701

Equation:
Tetracenomycin D3 <=> Tetracenomycin B3

Compounds:
* Tetracenomycin D3 (C12368, C20H12O8)
* Tetracenomycin B3 (C12369, C21H14O8)

Substrate-product pairs:
* Tetracenomycin D3 / Tetracenomycin B3 (RC00392)

Pathways:
* Biosynthesis of type II polyketide products (map01057)
* Metabolic pathways (map01100)
* Biosynthesis of secondary metabolites (map01110)

Modules:
* Tetracenomycin C/8-demethyltetracenomycin C biosynthesis, tetracenomycin F2 => tetracenomycin C/8-demethyltetracenomycin C (M00783)

Orthologs:
* multifunctional cyclase / dehydratase / O-methyltransferase (tcmN, K15886)

Comment:
* Multifunctional cyclase-dehydratase-3-O-methyl transferase, tcmN
